MNXR173442: R06018

Reaction: alpha-D-glucose 1-phosphate = 1,3-beta-Glucan + phosphate
Not balanced or not checked.
Compounds:
- alpha-D-glucose 1-phosphate (MNXM1364214; chebi:58601), C6H11O9P, charge -2, SMILES O=P([O-])([O-])O[C@H]1O[C@H](CO)[C@@H](O)[C@H](O)[C@H]1O
- 1,3-beta-Glucan (MNXM90673; seedM:cpd11791)
- phosphate (MNXM9; chebi:43474), HO4P, charge -2, SMILES [H]OP(=O)([O-])[O-]
EC numbers: 2.4.1.30 (1,3-beta-oligoglucan phosphorylase); 2.4.1.97 (1,3-beta-D-glucan phosphorylase)

The same reaction in each source database:
- ModelSEED rxn15555 (R06018): Phosphate + 1,3-beta-Glucan = Glucose-1-phosphate
